Feist2007_EcMetabol_flux2 (BioModels MODEL3023641273): Alternate Carbon Metabolism
Organism: Escherichia coli
182 reactions and 161 genes.

reaction | equation | compartment | EC | gene rule | PMID
2 dehydro D gluconate reductase NADH | 2 Dehydro D gluconate + H + Nicotinamide adenine dinucleotide reduced → D Gluconate + NAD+ | cytosol | - | ghrB [b3553] | -
5 dehydro D gluconate reductase | 5 Dehydro D gluconate + H + Nicotinamide adenine dinucleotide phosphate reduced ⇌ D Gluconate + NADP+ | cytosol | 1.1.1.69 | idnO [b4266] | -
gluconokinase | ATP + D Gluconate → 6 Phospho D gluconate + ADP + H | cytosol | 2.7.1.12 | idnK [b4268] or gntK [b3437] | -
2 dehydro D gluconate reductase NADPH | 2 Dehydro D gluconate + H + Nicotinamide adenine dinucleotide phosphate reduced → D Gluconate + NADP+ | cytosol | 1.1.1.215 | ghrB [b3553] | -
3 hydroxycinnamate hydroxylase | 3 hydroxycinnamic acid + H + Nicotinamide adenine dinucleotide reduced + O2 → 2 3 dihydroxicinnamic acid + H2O + NAD+ | cytosol | 1.14.13.127 | mhpA [b0347] | -
2 3 dihydroxycinnamate 1 2 dioxygenase | 2 3 dihydroxicinnamic acid + O2 → H + 2 hydroxy 6 ketononatrienedioate | cytosol | 1.13.11.16 | mhpB [b0348] | -
2 hydroxy 6 ketononotrienedioate hydrolase | H2O + 2 hydroxy 6 ketononatrienedioate → Fumarate + H + 2 Oxopent 4 enoate | cytosol | 3.7.1.14 | mhpC [b0349] | -
2 oxopent 4 enoate hydratase | H2O + 2 Oxopent 4 enoate → 4 Hydroxy 2 oxopentanoate | cytosol | 4.2.1.80 | mhpD [b0350] | -
4 hydroxy 2 oxopentanoate aldolase | 4 Hydroxy 2 oxopentanoate → Acetaldehyde + Pyruvate | cytosol | 4.1.2, 4.1.2.n4, 4.1.3.39 | mhpE [b0352] | -
aldehyde dehydrogenase acetaldehyde NAD | Acetaldehyde + H2O + NAD+ → Acetate + 2 H + Nicotinamide adenine dinucleotide reduced | cytosol | 1.2.1.3 | puuC [b1300] | -
aldehyde dehydrogenase acetaldehyde NADP | Acetaldehyde + H2O + NADP+ → Acetate + 2 H + Nicotinamide adenine dinucleotide phosphate reduced | cytosol | 1.2.1.4 | aldB [b3588] | - Closed in the default model.
2 dehydro 3 deoxy 6 phosphogalactonate aldolase | 2 Dehydro 3 deoxy D galactonate 6 phosphate ⇌ Glyceraldehyde 3 phosphate + Pyruvate | cytosol | 4.1.2.21 | dgoA [b4477] | -
Tagatose bisphosphate aldolase | D Tagatose 1 6 biphosphate ⇌ Dihydroxyacetone phosphate + Glyceraldehyde 3 phosphate | cytosol | 4.1.2.40 | (kbaZ [b3132] and kbaY [b3137]) or (gatZ [b2095] and gatY [b2096]) | -
L fuculose 1 phosphate aldolase | L Fuculose 1 phosphate ⇌ Dihydroxyacetone phosphate + L Lactaldehyde | cytosol | 4.1.2.17 | fucA [b2800] or ygbL [b2738] | -
glycerol 3 phosphate dehydrogenase NADP | Glycerol 3 phosphate + NADP+ ⇌ Dihydroxyacetone phosphate + H + Nicotinamide adenine dinucleotide phosphate reduced | cytosol | 1.1.1.94 | gpsA [b3608] | -
Rhamnulose 1 phosphate aldolase | L Rhamnulose 1 phosphate ⇌ Dihydroxyacetone phosphate + L Lactaldehyde | cytosol | 4.1.2.19 | rhaD [b3902] | - Closed in the default model.
lactaldehyde dehydrogenase | H2O + L Lactaldehyde + NAD+ → 2 H + L Lactate + Nicotinamide adenine dinucleotide reduced | cytosol | 1.2.1.21 | aldA [b1415] | -
lacaldehyde reductase S propane 1 2 diol forming | H + L Lactaldehyde + Nicotinamide adenine dinucleotide reduced ⇌ S Propane 1 2 diol + NAD+ | cytosol | 1.1.1.77 | fucO [b2799] | - Closed in the default model.
methylisocitrate lyase | methylisocitrate ⇌ Pyruvate + Succinate | cytosol | 4.1.3.30 | prpB [b0331] | -
Propanoyl CoA succinate CoA transferase | Propanoyl CoA + Succinate → Propionate n C30 + Succinyl CoA | cytosol | 2.8.3.1 | scpC [b2920] | -
acetate CoA ligase ADP forming | ATP + CoA + Propionate n C30 → ADP + Phosphate + Propanoyl CoA | cytosol | 6.2.1.13 | prpE [b0335] | -
2 methylcitrate synthase | H2O + Oxaloacetate + Propanoyl CoA → 2 Methylcitrate + CoA + H | cytosol | 4.1.3.31 | prpC [b0333] | -
2 methylcitrate dehydratase | 2 Methylcitrate → cis 2 Methylaconitate + H2O | cytosol | 4.2.1.79 | prpD [b0334] | -
2 methylisocitrate dehydratase | cis 2 Methylaconitate + H2O → methylisocitrate | cytosol | 4.2.1.99 | acnB [b0118] | -
Phosphate acetyltransferase | Phosphate + Propanoyl CoA → CoA + Propanoyl phosphate | cytosol | 2.3.1.222, 2.3.1.8 | pta [b2297] | -
Propionate kinase | ADP + Propanoyl phosphate ⇌ ATP + Propionate n C30 | cytosol | 2.7.2.1 | tdcD [b3115] | -
Methylmalonyl CoA mutase | Succinyl CoA → R Methylmalonyl CoA | cytosol | 5.4.99.2 | scpA [b2917] | -
methylmalonyl CoA epimerase | R Methylmalonyl CoA ⇌ S Methylmalonyl CoA | cytosol | 5.1.99.1 | - | -
Methylmalonyl CoA decarboxylase | H + S Methylmalonyl CoA → CO2 + Propanoyl CoA | cytosol | 4.1.1.41 | scpB [b2919] | -
3 3 hydroxy phenyl propionate hydroxylase | 3 3 hydroxy phenyl propionate + H + Nicotinamide adenine dinucleotide reduced + O2 → 3 2 3 Dihydroxyphenyl propanoate + H2O + NAD+ | cytosol | 1.14.13.127 | mhpA [b0347] | -
2 3 dihydroxypheylpropionate 1 2 dioxygenase | 3 2 3 Dihydroxyphenyl propanoate + O2 → H + 2 Hydroxy 6 oxonona 2 4 diene 1 9 dioate | cytosol | 1.13.11.16 | mhpB [b0348] | -
2 hydroxy 6 ketonona 2 4 dienedioic acid hydrolase | H2O + 2 Hydroxy 6 oxonona 2 4 diene 1 9 dioate → H + 2 Oxopent 4 enoate + Succinate | cytosol | 3.7.1.14 | mhpC [b0349] | -
arabinose 5 phosphate isomerase | D Ribulose 5 phosphate ⇌ D Arabinose 5 phosphate | cytosol | 5.3.1.13 | gutQ [b2708] or kdsD [b3197] | -
alpha amylase | 1 4 alpha D glucan → Maltohexaose | cytosol | - | amyA [b1927] | -
Amylomaltase maltohexaose | Maltose + Maltohexaose → D Glucose + Maltoheptaose | cytosol | 2.4.1.25 | malQ [b3416] | -
D glucose O acetyltransferase | Acetyl CoA + D Glucose ⇌ 6 Acetyl D glucose + CoA | cytosol | 2.3.1.79 | maa [b0459] | -
xylose isomerase | D Glucose ⇌ D Fructose | cytosol | 5.3.1.5 | xylA [b3565] | - Closed in the default model.
hexokinase D fructoseATP | ATP + D Fructose → ADP + D Fructose 6 phosphate + H | cytosol | 2.7.1.1 | mak [b0394] | -
Allulose 6 phosphate epimerase | Allulose 6 phosphate ⇌ D Fructose 6 phosphate | cytosol | 5.1.3, 5.1.3.- | alsE [b4085] | -
D fructose 6 phosphate phosphatase | D Fructose 6 phosphate + H2O → D Fructose + Phosphate | cytosol | - | ybiV [b0822] | -
mannitol 1 phosphate 5 dehydrogenase | D Mannitol 1 phosphate + NAD+ ⇌ D Fructose 6 phosphate + H + Nicotinamide adenine dinucleotide reduced | cytosol | 1.1.1.17 | mtlD [b3600] | -
mannose 6 phosphate isomerase | D Mannose 6 phosphate ⇌ D Fructose 6 phosphate | cytosol | 5.3.1.8 | manA [b1613] | -
sorbitol 6 phosphate dehydrogenase | NAD+ + D Sorbitol 6 phosphate ⇌ D Fructose 6 phosphate + H + Nicotinamide adenine dinucleotide reduced | cytosol | 1.1.1.140 | srlD [b2705] | - Closed in the default model.
Maltodextrin glucosidase maltoheptaose | H2O + Maltoheptaose → D Glucose + Maltohexaose | cytosol | 3.2.1.20 | malZ [b0403] | -
Maltodextrin glucosidase maltohexaose | H2O + Maltohexaose → D Glucose + Maltopentaose | cytosol | 3.2.1.20 | malZ [b0403] | -
Amylomaltase maltopentaose | Maltose + Maltopentaose → D Glucose + Maltohexaose | cytosol | 2.4.1.25 | malQ [b3416] | -
Maltodextrin phosphorylase maltohexaose | Maltohexaose + Phosphate ⇌ D Glucose 1 phosphate + Maltopentaose | cytosol | 2.4.1.1 | malP [b3417] | -
Maltodextrin phosphorylase maltopentaose | Maltopentaose + Phosphate ⇌ D Glucose 1 phosphate + Maltotetraose | cytosol | 2.4.1.1 | malP [b3417] | -
Maltodextrin phosphorylase maltoheptaose | Maltoheptaose + Phosphate ⇌ D Glucose 1 phosphate + Maltohexaose | cytosol | 2.4.1.1 | malP [b3417] | -
phosphoglucomutase | D Glucose 1 phosphate ⇌ D Glucose 6 phosphate | cytosol | 5.4.2.2 | pgm [b0688] or yqaB [b2690] | -
Fructoselysine phosphate deglycase | fructoselysine Phosphate + H2O ⇌ D Glucose 6 phosphate + L Lysine | cytosol | - | frlB [b3371] | -
alpha alpha trehalose phosphate synthase UDP forming | D Glucose 6 phosphate + UDPglucose → H + alpha alpha Trehalose 6 phosphate + UDP | cytosol | 2.4.1.15 | otsA [b1896] | -
trehalose 6 phosphate hydrolase | H2O + alpha alpha Trehalose 6 phosphate → D Glucose 6 phosphate + D Glucose | cytosol | 3.2.1.93 | treC [b4239] | - Closed in the default model.
trehalose phosphatase | H2O + alpha alpha Trehalose 6 phosphate → Phosphate + Trehalose | cytosol | 3.1.3.12 | otsB [b1897] | -
alpha alpha trehalase | H2O + Trehalose → 2 D Glucose | cytosol | 3.2.1.28 | treF [b3519] | -
UDPglucose hexose 1 phosphate uridylyltransferase | alpha D Galactose 1 phosphate + UDPglucose ⇌ D Glucose 1 phosphate + UDPgalactose | cytosol | 2.7.7.12 | galT [b0758] | -
UDPglucose 4 epimerase | UDPglucose ⇌ UDPgalactose | cytosol | 5.1.3.2 | galE [b0759] | -
Amylomaltase maltotetraose | Maltose + Maltotetraose → D Glucose + Maltopentaose | cytosol | 2.4.1.25 | malQ [b3416] | -
Maltodextrin glucosidase maltopentaose | H2O + Maltopentaose → D Glucose + Maltotetraose | cytosol | 3.2.1.20, 3.2.1.74 | malZ [b0403] | -
Maltodextrin glucosidase maltotetraose | H2O + Maltotetraose → D Glucose + Maltotriose | cytosol | - | malZ [b0403] | -
Amylomaltase maltotriose | Maltose + Maltotriose → D Glucose + Maltotetraose | cytosol | 2.4.1.25 | malQ [b3416] | -
Maltodextrin glucosidase maltotriose | H2O + Maltotriose → D Glucose + Maltose | cytosol | 3.2.1.20 | malZ [b0403] | -
maltose O acetyltransferase | Acetyl CoA + Maltose ⇌ Acetyl maltose + CoA | cytosol | 2.3.1.79 | maa [b0459] | -
alpha amylase periplasm | 1 4 alpha D glucan → Maltohexaose | periplasm | - | malS [b3571] | -
Arbutin 6 phosphate glucohydrolase | Arbutin 6 phosphate + H2O → D Glucose 6 phosphate + Hydroquinone | cytosol | 3.2.1.86 | bglA [b2901] | -
acetyl CoAacetoacetyl CoA transferase | Acetoacetate + Acetyl CoA → Acetoacetyl CoA + Acetate | cytosol | 2.8.3.8, 2.8.3.9 | atoD [b2221] and atoA [b2222] | -
N acetylmuramate 6 phosphate hydrolase | N acetylmuramate 6 phosphate + H2O → N Acetyl D glucosamine 6 phosphate + D Lactate | cytosol | 4.2.1.126 | - | -
N acetylglucosamine 6 phosphate deacetylase | N Acetyl D glucosamine 6 phosphate + H2O → Acetate + D Glucosamine 6 phosphate | cytosol | 3.5.1.25 | nagA [b0677] | -
glucosamine 6 phosphate deaminase | D Glucosamine 6 phosphate + H2O → D Fructose 6 phosphate + Ammonium | cytosol | 3.5.99.6 | nagB [b0678] | -
N acetylmannosamine 6 phosphate epimerase | N Acetyl D mannosamine 6 phosphate ⇌ N Acetyl D glucosamine 6 phosphate | cytosol | 5.1.3.9 | nanE [b3223] | -
N Acetylneuraminate lyase | N Acetylneuraminate → N Acetyl D mannosamine + Pyruvate | cytosol | 4.1.3.3 | nanA [b3225] | -
N acetyl D mannosamine kinase | N Acetyl D mannosamine + ATP → N Acetyl D mannosamine 6 phosphate + ADP + H | cytosol | 2.7.1.60 | nanK [b3222] | -
adenosine hydrolase | Adenosine + H2O → Adenine + D Ribose | cytosol | 3.2.2.8 | rihC [b0030] | -
ribokinase | ATP + D Ribose → ADP + H + alpha D Ribose 5 phosphate | cytosol | 2.7.1.15 | rbsK [b3752] | - Closed in the default model.
phosphopentomutase | alpha D Ribose 1 phosphate ⇌ alpha D Ribose 5 phosphate | cytosol | 5.4.2.7 | deoB [b4383] or yhfW [b3380] | -
ribose 5 phosphate phosphatase | H2O + alpha D Ribose 5 phosphate → Phosphate + D Ribose | cytosol | - | ybiV [b0822] | -
alcohol dehydrogenase glycerol | D Glyceraldehyde + H + Nicotinamide adenine dinucleotide reduced ⇌ Glycerol + NAD+ | cytosol | 1.1.1.1 | frmA [b0356] | -
Glycerol dehydrogenase | Glycerol + NAD+ → Dihydroxyacetone + H + Nicotinamide adenine dinucleotide reduced | cytosol | 1.1.1.6 | gldA [b3945] | -
Dihydroxyacetone phosphotransferase | Dihydroxyacetone + Phosphoenolpyruvate → Dihydroxyacetone phosphate + Pyruvate | cytosol | 2.7.1.121 | dhaK [b1200] and dhaL [b1199] and dhaM [b1198] and ptsH [b2415] and ptsI [b2416] | -
glycerol kinase | ATP + Glycerol → ADP + Glycerol 3 phosphate + H | cytosol | 2.7.1.30 | glpK [b3926] | - Closed in the default model.
glycerol 3 phosphatase | Glycerol 3 phosphate + H2O → Glycerol + Phosphate | cytosol | 3.1.3.2, 3.1.3.21 | ybiV [b0822] | -
aldehyde dehydrogenase phenylacetaldehyde NAD | H2O + NAD+ + Phenylacetaldehyde → 2 H + Nicotinamide adenine dinucleotide reduced + Phenylacetic acid | cytosol | 1.2.1.39 | feaB [b1385] | -
phenylacetate CoA ligase | ATP + CoA + Phenylacetic acid → AMP + Phenylacetyl CoA + Diphosphate | cytosol | 6.2.1.30 | paaK [b1398] | -
aldehyde dehydrogenase propanal NADP | H2O + NADP+ + Propanal → 2 H + Nicotinamide adenine dinucleotide phosphate reduced + Propionate n C30 | cytosol | - | aldB [b3588] | - Closed in the default model.
aldehyde dehydrogenase butanal NAD | Butanal + H2O + NAD+ → Butyrate n C40 + 2 H + Nicotinamide adenine dinucleotide reduced | cytosol | - | - | -
Acetyl CoAbutyrate CoA transferase | Acetyl CoA + Butyrate n C40 → Acetate + Butanoyl CoA | cytosol | 2.8.3.8 | atoD [b2221] and atoA [b2222] | -
Allose kinase | D Allose + ATP → ADP + D Allose 6 phosphate + H | cytosol | 2.7.1.55 | alsK [b4084] | -
Allose 6 phosphate isomerase | D Allose 6 phosphate ⇌ Allulose 6 phosphate | cytosol | 5.3.1.6 | rpiB [b4090] | -
allantoate amidohydrolase | Allantoate + 2 H + 2 H2O → CO2 + 2 Ammonium + Ureidoglycolate | cytosol | 3.5.3.9 | allC [b0516] | -
ureidoglycolate dehydrogenase | NAD+ + Ureidoglycolate → H + Nicotinamide adenine dinucleotide reduced + Oxalureate | cytosol | 1.1.1.154 | allD [b0517] | -
altronate hydrolase | D Altronate → 2 Dehydro 3 deoxy D gluconate + H2O | cytosol | 4.2.1.7 | uxaA [b3091] | -
2 dehydro 3 deoxygluconokinase | 2 Dehydro 3 deoxy D gluconate + ATP → 2 Dehydro 3 deoxy D gluconate 6 phosphate + ADP + H | cytosol | 2.7.1.45 | kdgK [b3526] | -
L arabinose isomerase | L Arabinose ⇌ L Ribulose | cytosol | 5.3.1.4 | araA [b0062] | - Closed in the default model.
L ribulokinase L ribulose | ATP + L Ribulose → ADP + H + L Ribulose 5 phosphate | cytosol | 2.7.1.16 | araB [b0063] | - Closed in the default model.
L ribulose phosphate 4 epimerase | L Ribulose 5 phosphate ⇌ D Xylulose 5 phosphate | cytosol | 5.1.3.4 | araD [b0061] or ulaF [b4198] or sgbE [b3583] | - Closed in the default model.
L ascorbate 6 phosphate lactonase | L ascorbate 6 phosphate + H2O → 3 keto L gulonate 6 phosphate + H | cytosol | 3.1.1, 3.1.1.- | ulaG [b4192] | -
3 keto L gulonate 6 phosphate decarboxylase | 3 keto L gulonate 6 phosphate + H → CO2 + L Xylulose 5 phosphate | cytosol | 4.1.1.85 | ulaD [b4196] or sgbH [b3581] | -
L xylulose 5 phosphate 3 epimerase | L Xylulose 5 phosphate → L Ribulose 5 phosphate | cytosol | 5.-.-.-, 5.1.3.22 | ulaE [b4197] | -
Cinnamate dioxygenase | trans Cinnamate + H + Nicotinamide adenine dinucleotide reduced + O2 → cis 3 3 carboxyethenyl 3 5 cyclohexadiene 1 2 diol + NAD+ | cytosol | 1.14.12.19 | hcaE [b2538] and hcaF [b2539] and hcaC [b2540] and hcaD [b2542] | -
2 3 dihydroxycinnamate dehydrogenase | cis 3 3 carboxyethenyl 3 5 cyclohexadiene 1 2 diol + NAD+ → 2 3 dihydroxicinnamic acid + H + Nicotinamide adenine dinucleotide reduced | cytosol | 1.3.1.87 | hcaB [b2541] | -
Cytidine hydrolase | Cytidine + H2O → Cytosine + D Ribose | cytosol | 3.2.2.8 | rihB [b2162] or rihA [b0651] or rihC [b0030] | -
2 3 diaminopropionate amonnia lyase | 2 3 diaminopropionate + H2O → 2 Ammonium + Pyruvate | cytosol | 4.3.1.15 | ygeX [b2871] | -
2 5 diketo D gluconate reductase | 2 5 diketo D gluconate + H + Nicotinamide adenine dinucleotide phosphate reduced → 2 Dehydro L gulonate + NADP+ | cytosol | - | dkgA [b3012] or dkgB [b0207] | -
2 dehydro L gulonate reductase NADH | 2 Dehydro L gulonate + H + Nicotinamide adenine dinucleotide reduced → L Idonate + NAD+ | cytosol | - | ghrB [b3553] | -
L idonate 5 dehydrogenase | 5 Dehydro D gluconate + H + Nicotinamide adenine dinucleotide reduced ⇌ L Idonate + NAD+ | cytosol | 1.1.1.264, 1.1.1.366 | idnD [b4267] | -
2 dehydro L gulonate reductase NADPH | 2 Dehydro L gulonate + H + Nicotinamide adenine dinucleotide phosphate reduced → L Idonate + NADP+ | cytosol | - | ghrB [b3553] | -
2 5 diketo D gluconate reductase NADH | 2 5 diketo D gluconate + H + Nicotinamide adenine dinucleotide reduced → 5 Dehydro D gluconate + NAD+ | cytosol | - | ghrB [b3553] | -
L indonate 5 dehydrogenase NADP | 5 Dehydro D gluconate + H + Nicotinamide adenine dinucleotide phosphate reduced → L Idonate + NADP+ | cytosol | 1.1.1.264 | idnD [b4267] | -
2 5 diketo D gluconate reductase NADPH | 2 5 diketo D gluconate + H + Nicotinamide adenine dinucleotide phosphate reduced → 5 Dehydro D gluconate + NADP+ | cytosol | 1.1.1, 1.1.1.215 | ghrB [b3553] | -
2 3 dioxo L gulonate reductase | 2 3 Dioxo L gulonate + H + Nicotinamide adenine dinucleotide reduced → 3 Dehydro L gulonate + NAD+ | cytosol | 1.1.1.130 | yiaK [b3575] | - Closed in the default model.
3 keto L gulonate kinase | 3 Dehydro L gulonate + ATP → 3 keto L gulonate 6 phosphate + ADP + H | cytosol | 2.7.1.53 | lyxK [b3580] | -
L fucose isomerase | L Fucose ⇌ L fuculose | cytosol | 5.3.1.25 | fucI [b2802] | - Closed in the default model.
L fuculokinase | ATP + L fuculose → ADP + L Fuculose 1 phosphate + H | cytosol | 2.7.1.51 | fucK [b2803] | - Closed in the default model.
beta fructofuranosidase | H2O + Sucrose 6 phosphate → D Fructose + D Glucose 6 phosphate | cytosol | 3.2.1.26 | - | -
fructose 1 phosphate kinase | ATP + D Fructose 1 phosphate → ADP + D Fructose 1 6 bisphosphate + H | cytosol | 2.7.1.56 | fruK [b2168] | -
fructoselysine 3 epimerase | psicoselysine ⇌ fructoselysine | cytosol | - | frlC [b4474] | -
Fructoselysine Kinase | ATP + fructoselysine → ADP + fructoselysine Phosphate + H | cytosol | - | frlD [b3374] | -
glycerol 2 phosphate phosphatase periplasmic | Glycerol 2 phosphate + H2O → Glycerol + Phosphate | periplasm | 3.1.3.19 | aphA [b4055] | -
galactarate dehydratase | D Galactarate → 5 Dehydro 4 deoxy D glucarate + H2O | cytosol | 4.2.1.42 | garD [b3128] | -
5 dehydro 4 deoxyglucarate aldolase | 5 Dehydro 4 deoxy D glucarate → 2 Hydroxy 3 oxopropanoate + Pyruvate | cytosol | 4.1.2.20 | garL [b3126] | -
hydroxypyruvate isomerase | Hydroxypyruvate ⇌ 2 Hydroxy 3 oxopropanoate | cytosol | 5.3.1.22 | hyi [b0508] | -
tartronate semialdehyde reductase | 2 Hydroxy 3 oxopropanoate + H + Nicotinamide adenine dinucleotide reduced ⇌ R Glycerate + NAD+ | cytosol | 1.1.1.60 | glxR [b0509] or garR [b3125] | -
L galactonate oxidoreductase | L Galactonate + NAD+ → H + Nicotinamide adenine dinucleotide reduced + D Tagaturonate | cytosol | 1.1.1. | lgoD [b4358] | -
glucuronate isomerase D galacturonate | D Galacturonate ⇌ D Tagaturonate | cytosol | 5.3.1.12 | uxaC [b3092] | -
tagaturonate reductase | D Altronate + NAD+ ⇌ H + Nicotinamide adenine dinucleotide reduced + D Tagaturonate | cytosol | 1.1.1.58 | uxaB [b1521] | -
galactonate dehydratase | D Galactonate → 2 Dehydro 3 deoxy D galactonate + H2O | cytosol | 4.2.1.6 | dgoD [b4478] | -
2 dehydro 3 deoxygalactonokinase | 2 Dehydro 3 deoxy D galactonate + ATP → 2 Dehydro 3 deoxy D galactonate 6 phosphate + ADP + H | cytosol | 2.7.1.58 | dgoK [b3693] | -
aldose 1 epimerase | beta D Galactose → D Galactose | periplasm | 5.1.3.3 | galM [b0756] | -
a galactosidase melibiose | H2O + Melibiose → D Galactose + D Glucose | cytosol | 3.2.1.22 | melA [b4119] | - Closed in the default model.
galactokinase | ATP + D Galactose ⇌ ADP + alpha D Galactose 1 phosphate + H | cytosol | 2.7.1.6 | galK [b0757] or wcaK [b2045] | -
glucarate dehydratase | D Glucarate → 5 Dehydro 4 deoxy D glucarate + H2O | cytosol | 4.2.1.40 | gudD [b2787] or gudX [b2788] | -
Galactitol 1 phosphate dehydrogenase | Galactitol 1 phosphate + NAD+ ⇌ H + Nicotinamide adenine dinucleotide reduced + D Tagatose 6 phosphate | cytosol | 1.1.1.251, 1.1.1. | gatD [b2091] | -
Phosphofructokinase | ATP + D Tagatose 6 phosphate → ADP + H + D Tagatose 1 6 biphosphate | cytosol | 2.7.1.11 | pfkA [b3916] | -
glucuronate isomerase D glucuronate | D Glucuronate ⇌ D Fructuronate | cytosol | 5.3.1.12 | uxaC [b3092] | -
Mannonate oxidoreductase | D Mannonate + NAD+ ⇌ D Fructuronate + H + Nicotinamide adenine dinucleotide reduced | cytosol | 1.1.1.57 | uxuB [b4323] | -
Hydroxypyruvate reductase NADH | H + Hydroxypyruvate + Nicotinamide adenine dinucleotide reduced → R Glycerate + NAD+ | cytosol | 1.1.1.26, 1.1.1.29, 1.1.1.81 | ghrA [b1033] or ghrB [b3553] | -
Hydroxypyruvate reductase NADPH | H + Hydroxypyruvate + Nicotinamide adenine dinucleotide phosphate reduced → R Glycerate + NADP+ | cytosol | 1.1.1, 1.1.1.79, 1.1.1.81 | ghrB [b3553] or ghrA [b1033] | -
Acetyl CoAhexanoate CoA transferase | Acetyl CoA + Hexanoate n C60 → Acetate + Hexanoyl CoA n C60CoA | cytosol | 2.8.3.8 | atoD [b2221] and atoA [b2222] | -
b galactosidase | H2O + Lactose → D Galactose + D Glucose | cytosol | 3.2.1.23 | lacZ [b0344] | - Closed in the default model.
b galactosidase | H2O + Lactose → D Galactose + D Glucose | periplasm | 3.2.1.108 | bglX [b2132] | -
Lyxose isomerase | L Lyxose → L Xylulose | cytosol | 5.3.1.- | rhaA [b3903] | - Closed in the default model.
L xylulokinase | ATP + L Xylulose → ADP + H + L Xylulose 5 phosphate | cytosol | 2.7.1.53 | araB [b0063] or lyxK [b3580] | -
malate decarboxylating oxidoreductase decarboxylating | D Malate + NAD+ → CO2 + Nicotinamide adenine dinucleotide reduced + Pyruvate | cytosol | 1.1.1.83 | dmlA [b1800] | -
2 O alpha mannosyl 6 phosphate D glycerate hydrolase | H2O + 2 alpha D Mannosyl 6 phosphate D glycerate → R Glycerate + D Mannose 6 phosphate | cytosol | 3.2.1.170 | mngB [b0732] | -
mannose 6 phosphate phosphatase | H2O + D Mannose 6 phosphate → D Mannose + Phosphate | cytosol | - | ybiV [b0822] | -
hexokinase D mannoseATP | ATP + D Mannose → ADP + H + D Mannose 6 phosphate | cytosol | 2.7.1.7 | - | -
phosphomannomutase | D Mannose 1 phosphate ⇌ D Mannose 6 phosphate | cytosol | 5.4.2.8 | cpsG [b2048] | -
D mannonate hydrolyase | D Mannonate → 2 Dehydro 3 deoxy D gluconate + H2O | cytosol | 4.2.1.8 | uxuA [b4322] | -
2 Oxobutanoate formate lyase | 2 Oxobutanoate + CoA → Formate + Propanoyl CoA | cytosol | 2.3.1, 2.3.1.54 | ((pflA [b0902] and pflB [b0903]) and grcA [b2579]) or (pflA [b0902] and pflB [b0903]) or (pflA [b0902] and tdcE [b3114]) | - Closed in the default model.
Phosphoglycolate phosphatase | 2 Phosphoglycolate + H2O → Glycolate + Phosphate | cytosol | 3.1.3.18 | gph [b3385] | -
Glycolate oxidase | Glycolate + Ubiquinone 8 → Glyoxylate + Ubiquinol 8 | cytosol | - | glcD [b2979] and glcF [b4467] and glcE [b4468] | -
Glycolate oxidase | Glycolate + Menaquinone 8 → Glyoxylate + Menaquinol 8 | cytosol | - | glcD [b2979] and glcF [b4467] and glcE [b4468] | -
Glycolate oxidase | 2 Demethylmenaquinone 8 + Glycolate → 2 Demethylmenaquinol 8 + Glyoxylate | cytosol | - | glcD [b2979] and glcF [b4467] and glcE [b4468] | -
Phytase periplasm | 6 H2O + myo Inositol hexakisphosphate → myo Inositol + 6 Phosphate | periplasm | - | appA [b0980] | -
phosphopentomutase 2 deoxyribose | 2 Deoxy D ribose 1 phosphate ⇌ 2 Deoxy D ribose 5 phosphate | cytosol | 5.4.2.7 | deoB [b4383] | -
deoxyribose phosphate aldolase | 2 Deoxy D ribose 5 phosphate → Acetaldehyde + Glyceraldehyde 3 phosphate | cytosol | 4.1.2.4 | deoC [b4381] | -
Phenylpropanoate Dioxygenase | H + Nicotinamide adenine dinucleotide reduced + O2 + Phenylpropanoate → cis 3 3 carboxyethyl 3 5 cyclohexadiene 1 2 diol + NAD+ | cytosol | 1.14.12.19 | hcaE [b2538] and hcaF [b2539] and hcaC [b2540] and hcaD [b2542] | -
2 3 dihydroxyphenylpropionate dehydrogenase | cis 3 3 carboxyethyl 3 5 cyclohexadiene 1 2 diol + NAD+ → 3 2 3 Dihydroxyphenyl propanoate + H + Nicotinamide adenine dinucleotide reduced | cytosol | 1.3.1.87 | hcaB [b2541] | -
ribose 1 phosphokinase | ATP + alpha D Ribose 1 phosphate → ADP + H + D Ribose 1 5 bisphosphate | cytosol | - | - | -
ribose 1 5 bisphosphokinase | ATP + D Ribose 1 5 bisphosphate → ADP + 5 Phospho alpha D ribose 1 diphosphate | cytosol | 2.7.4.23 | phnN [b4094] | -
ribose 5 phosphate phosphatase | H2O + alpha D Ribose 5 phosphate → Phosphate + D Ribose | periplasm | - | aphA [b4055] | -
L rhamnose isomerase | L Rhamnose ⇌ L Rhamnulose | cytosol | 5.3.1.14 | rhaA [b3903] | - Closed in the default model.
rhamnulokinase | ATP + L Rhamnulose → ADP + H + L Rhamnulose 1 phosphate | cytosol | 2.7.1.5 | rhaB [b3904] | - Closed in the default model.
L tartrate dehydratase | L tartrate → H2O + Oxaloacetate | cytosol | 4.2.1.32 | ttdA [b3061] and ttdB [b3062] | -
Taurine dioxygenase | 2 Oxoglutarate + O2 + Taurine → Aminoacetaldehyde + CO2 + H + Sulfite + Succinate | cytosol | 1.14.11.17 | tauD [b0368] | -
alpha alpha trehalase periplasm | H2O + Trehalose → 2 D Glucose | periplasm | 3.2.1.28 | treA [b1197] | -
UDP N acetyl D galactosamine pyrophosphohydrolase periplasm | H2O + UDP N acetyl D galactosamine → N Acetyl D galactosamine 1 phosphate + 2 H + UMP | periplasm | 3.6.1.45 | ushA [b0480] | -
N acetyl D galactosamine 1 phosphatase periplasm | N Acetyl D galactosamine 1 phosphate + H2O → N Acetyl D galactosamine + Phosphate | periplasm | 3.1.3.10 | - | -
UDP N acetyl D glucosamine pyrophosphohydrolase periplasm | H2O + UDP N acetyl D glucosamine → N Acetyl D glucosamine 1 phosphate + 2 H + UMP | periplasm | 3.6.1.45 | ushA [b0480] | -
N acetyl D glucosamine 1 phosphatase periplasm | N Acetyl D glucosamine 1 phosphate + H2O → N Acetyl D glucosamine + Phosphate | periplasm | 3.1.3.10 | - | -
UDPgalactose pyrophosphohydrolase | H2O + UDPgalactose → alpha D Galactose 1 phosphate + 2 H + UMP | periplasm | 3.6.1.45 | ushA [b0480] | -
D galactose 1 phosphatase | alpha D Galactose 1 phosphate + H2O → D Galactose + Phosphate | periplasm | 3.1.3.10 | agp [b1002] | -
UDPglucose pyrophosphohydrolase | H2O + UDPglucose → D Glucose 1 phosphate + 2 H + UMP | periplasm | 3.6.1.45 | ushA [b0480] | -
UDP D glucuronate pyrophosphohydrolase periplasm | H2O + UDP D glucuronate → D Glucuronate 1 phosphate + 2 H + UMP | periplasm | 3.6.1.45 | ushA [b0480] | -
Glucuronate 1 phosphate phosphatase periplasm | D Glucuronate 1 phosphate + H2O → D Glucuronate + Phosphate | periplasm | - | - | -
Uridine hydrolase | H2O + Uridine → D Ribose + Uracil | cytosol | 3.2.2.8 | rihB [b2162] or rihA [b0651] or rihC [b0030] | -
xylose isomerase | D Xylose ⇌ D Xylulose | cytosol | 5.3.1.5 | xylA [b3565] | - Closed in the default model.
xylulokinase | ATP + D Xylulose → ADP + H + D Xylulose 5 phosphate | cytosol | 2.7.1.17 | xylB [b3564] or araB [b0063] | - Closed in the default model.
gamma glutamyl gamma aminobutyric acid dehydrogenase | gamma glutamyl gamma butyraldehyde + H2O + NADP+ ⇌ gamma glutamyl gamma aminobutyric acid + 2 H + Nicotinamide adenine dinucleotide phosphate reduced | cytosol | 1.2.1.- | puuC [b1300] | -
gamma glutamyl gamma aminobutyric acid hydrolase | gamma glutamyl gamma aminobutyric acid + H2O → 4 Aminobutanoate + L Glutamate | cytosol | 3.5.1.94 | puuD [b1298] | -
gamma glutamyl putrescine synthase | ATP + L Glutamate + Putrescine → ADP + gamma glutamyl putrescine + H + Phosphate | cytosol | 6.3.1.11 | puuA [b1297] | -
gamma glutamyl putrescine oxidase | gamma glutamyl putrescine + H2O + O2 → gamma glutamyl gamma butyraldehyde + Hydrogen peroxide + Ammonium | cytosol | - | puuB [b1301] | -

Genes: ghrB, mhpA, lyxK, idnO, gutQ, kdsD, amyA, malS, bglA, atoD, atoA, prpE, nanA, rihC, nagA, frmA, feaB, puuC, aldB, alsK, rpiB, allC, alsE, uxaA, malQ, nanE, nanK, araA, ulaG, hcaE, hcaF, hcaC, hcaD, rihB, rihA, ygeX, dgoK, kdgK, dgoA, dhaK, dhaL, dhaM, ptsH, ptsI, hcaB, mhpB, dkgA, dkgB, yiaK, deoC, ybiV, fucI, fucK, fucA, ygbL, fruK, frlB, frlC, frlD, aphA, gpsA, nagB, agp, garD, lgoD, dgoD, galK, wcaK, galM, melA, puuD, puuB, puuA, maa, garL, gudD, gudX, gatD, gldA, glcD, glcF, glcE, glpK, idnK, gntK, uxaC, mak, mhpC, mhpE, hyi, ghrA, idnD, ulaD, sgbH, lacZ, bglX, aldA, fucO, rhaA, mtlD, dmlA, manA, uxuB, mngB, prpD, prpB, prpC, acnB, malZ, malP, scpB, scpA, uxuA, pflA, pflB, grcA, tdcE, mhpD, paaK, pfkA, gph, pgm, yqaB, appA, cpsG, tdcD, scpC, deoB, yhfW, pta, phnN, rbsK, araB, araD, ulaF, sgbE, rhaB, rhaD, srlD, uxaB, ttdA, ttdB, tauD, kbaZ, kbaY, gatZ, gatY, treC, otsB, otsA, treF, treA, glxR, garR, ushA, galE, galT, allD, ulaE, xylA, xylB